MNXR120803: reaction in the MetaNetX namespace

Reaction: (2R)-3-phospho-glyceroyl phosphate + Protein histidine = a [protein]-Npi-phospho-L-histidine + (2R)-3-phosphoglycerate
Not balanced or not checked.
Compounds:
- (2R)-3-phospho-glyceroyl phosphate (MNXM1364464; chebi:57604), C3H4O10P2, charge -4, SMILES O=C(OP(=O)([O-])[O-])[C@H](O)COP(=O)([O-])[O-]
- Protein histidine (MNXM3704; keggC:C00615), C7H8N4O2*2, charge 0, SMILES [*]NC(=O)[C@H](CC1=CNC=N1)NC([*])=O
- a [protein]-Npi-phospho-L-histidine (MNXM31974; metacycM:Protein-pi-phospho-L-histidines), C6H6N3O4P*2, charge -2, SMILES [*]N[C@@H](CC1=CN=CN1P(=O)([O-])[O-])C([*])=O
- (2R)-3-phosphoglycerate (MNXM727604; chebi:58272), C3H4O7P, charge -3, SMILES O=C([O-])[C@H](O)COP(=O)([O-])[O-]

The same reaction in each source database:
- MetaCyc RXN-17274: a [protein]-L-histidine + 3-phospho-D-glyceroyl phosphate = a [protein]-Npi-phospho-L-histidine + 3-phospho-D-glycerate + H+
